Automatic matches of the figure's words to Homo sapiens gene names (unchecked): STAT1, STAT2, STAT3, STAT4, JAK2, JAK3, TYK2, STAT5A, CISH, JAK1, STAT6, STAT5B

Caption: The JAK/STAT pathway. Schematic of the signaling cascade induced by cytokines that signal via the JAK/STAT pathway. Cytokine binds to a specific receptor and allows transactivation of the associated Janus Kinases (JAKs). Activated JAKs then phosphorylate tyrosines on the intracellular domains of the receptor which recruit the Signal Transducers and Activators of Transcription (STAT) transcription factors. STATs are translocated into the nucleus and upregulate the transcription of cytokine‐responsive genes. SOCS proteins are direct targets of STAT and act as negative‐feedback inhibitors to switch off the signaling cascade.
Paper: The molecular details of cytokine signaling via the JAK/STAT pathway. Rhiannon Morris, et al. Protein Sci. 2018 Dec;27(12):1984-2009. PMC6237706, Figure 2
Pathway figure: JAK/STAT pathway
